MNXR187329: reaction in the MetaNetX namespace

Reaction: 4-HMA-AcmD-Proteins (MNXM1091473) + L-threonine (MNXM142) + L-valine (MNXM199) + 2 ATP (MNXM3) = a 3-hydroxy-4-methyl-anthranilyl-L-threonyl-D-valyl-[AcmD acyl-carrier protein] (MNXM164427) + 3 H(+) (MNXM1) + 2 ADP (MNXM40333) + 2 phosphate (MNXM9)
Mass and charge balanced.
Compounds:
- 4-HMA-AcmD-Proteins (MNXM1091473; seedM:cpd37162), C22H33N4O10PS*2, charge 0, SMILES [*][NH2+][C@@H](COP(=O)([O-])OCC(C)(C)[C@@H](O)C(=O)NCCC(=O)NCCSC(=O)C1=CC=C(C)C(O)=C1N)C([*])=O
- L-threonine (MNXM142; chebi:57926), C4H9NO3, charge 0, SMILES C[C@@H](O)[C@H]([NH3+])C(=O)[O-]
- L-valine (MNXM199; chebi:57762), C5H11NO2, charge 0, SMILES CC(C)[C@H]([NH3+])C(=O)[O-]
- ATP (MNXM3; chebi:30616), C10H12N5O13P3, charge -4, SMILES NC1=NC=NC2=C1N=CN2[C@@H]1O[C@H](COP(=O)([O-])OP(=O)([O-])OP(=O)([O-])[O-])[C@@H](O)[C@H]1O
- a 3-hydroxy-4-methyl-anthranilyl-L-threonyl-D-valyl-[AcmD acyl-carrier protein] (MNXM164427; metacycM:4-MHA-THR-VAL-AcmD-Proteins), C31H48N6O13PS*2, charge -1, SMILES [*]N[C@@H](COP(=O)([O-])OCC(C)(C)[C@@H](O)C(=O)NCCC(=O)NCCSC(=O)[C@H](NC(=O)[C@@H](NC(=O)C1=C(N)C(O)=C(C)C=C1)[C@@H](C)O)C(C)C)C([*])=O
- H(+) (MNXM1; mnx:PROTON), H, charge 1, SMILES [H+]
- ADP (MNXM40333; chebi:456216), C10H12N5O10P2, charge -3, SMILES NC1=NC=NC2=C1N=CN2[C@@H]1O[C@H](COP(=O)([O-])OP(=O)([O-])[O-])[C@@H](O)[C@H]1O
- phosphate (MNXM9; chebi:43474), HO4P, charge -2, SMILES [H]OP(=O)([O-])[O-]

The same reaction in each source database:
- ModelSEED rxn47209: 2 ATP + L-Valine + L-Threonine + 4-HMA-AcmD-Proteins = 2 ADP + 2 Phosphate + 2 H+ + 4-MHA-THR-VAL-AcmD-Proteins
